OptFlux repository model iCM925: Canavanine biosynthesis
Organism: an organism that the file does not name
3 reactions and 5 genes.

1. CBPCAN
   can-L + cbp <=> pi + urdhs  (cytoplasm)
   Genes: Cbei_4938 or Cbei_2446 or Cbei_4521

2. CAVSUCC
   asp-L + atp + urdhs <=> amp + cansuc + h + ppi  (cytoplasm)
   Genes: Cbei_4515

3. CANV
   cansuc <=> canv-L + fum  (cytoplasm)
   Genes: Cbei_4516